Text mining of the figure suggests these Homo sapiens genes: CCDC25, TLR9, MPO
Text mining of the figure suggests these Mus musculus genes: Ccdc25, Tlr9, Padis4, Mpo

Caption: The strategy of targeting NETs or blocking NETs-mediated effect. a The induction of cancer-associated NETs formation is mediated by the interaction of cancer or stroma –derived chemokines/cytokines and the specific receptor present on neutrophils. Blockade of the chemokines/cytokines or the receptors on neutrophils can inhibit the induction of NETs formation. b Inhibition of NETs formation via targeting key players such as NOX2, NE, MPO or PAD4 in the formation pathway. c Direct destruction of NETs structure via DNase. d NETs-mediated pro-tumor effect is through the interaction of NETs and cancer cells. Block their interaction via targeting the mediators can prevent NETs effect on cancer cells
Paper: Neutrophil Extracellular Traps: A New Player in Cancer Metastasis and Therapeutic Target. Dakai Yang, et al. J Exp Clin Cancer Res. 2021;40:233. PMC8283906, F3
Pathway figure: Neutrophil Extracellular Traps: A New Player in Cancer Metastasis and Therapeutic Target
